MFAP1 (microfibrillar-associated protein 1)
Signalling relations curated in SPIKE. Organism: Homo sapiens.

Interacts with: YWHAG (Y2H) [PMID 15324660, 17145710]